LTB (lymphotoxin beta (TNF superfamily, member 3))
Signalling relations curated in SPIKE. Organism: Homo sapiens.

- Downstream: LTB activates (+) LTBR by physical interaction [Dejardin 2002, PMID 12387745]
- Interacts with: TNFSF14 (Y2H) [PMID 10318773, 17145710]